Pathway: alpha-ribazole biosynthesis
Organism: Brucella melitensis biotype 2 (strain ATCC 23457)

Class: Nucleoside biosynthesis

Sub-pathway: alpha-ribazole from 5,6-dimethylbenzimidazole
Step 1 of 2: Nicotinate-nucleotide--dimethylbenzimidazole phosphoribosyltransferase, gene cobT (BMEA_A0905), UniProt C0RIK0, EC 2.4.2.21
  5,6-dimethylbenzimidazole + nicotinate beta-D-ribonucleotide = alpha-ribazole 5'-phosphate + nicotinate + H(+) [RHEA:11196]
  Evidence for the pathway: by sequence model
